Candidate Homo sapiens genes, from OCR of the figure and alias matching: WNT11, NOTCH3, WNT16, WNT9B, WNT9A, WNT10A, WNT5B, EGF, WNT3, WNT5A, WNT6, WNT10B, WNT8B, WNT2B, WNT8A, WNT3A, NOTCH4, NOTCH2, WNT1, WNT2, NOTCH1, WNT7A, WNT4, WNT7B

Caption: Comparison of VPC and HCG patterning networks in C. elegans and Pristionchus pacificus. In the C. elegans hermaphrodite, the EGF signal is produced by the anchor cell and induces the 1°VPC fate. The Wnt pathway is required for VPC competence and has a minor role in induction. In the C. elegans male, the EGF and Wnt pathways participate in HCG specification. However, the relative contributions of these two pathways in hook development are likely different from their contributions in vulval development, as Wnt signaling plays a relatively major role in this process. In response to a high level of Wnt and EGF signal(s), the LIN-17 and LET-23 receptors, respectively, on the cell surface of P11.p activate downstream pathways to specify the 1° fate, which produces ligands (DSL) for LIN-12/Notch. In P10.p, activated LIN-12/Notch signaling by the adjacent 1°P11.p cell acts with a weak Wnt and/or EGF signal to promote the 2°HCG fate. P9.p receives little (if any) signal, and therefore usually fuses with hyp7, adopting a 3° fate. In P. pacificus, different Wnt ligands act to induce as well as inhibit vulval development. A lateral signal from P6.p induces P5.p and P7.p. to adopt the 2° fates. It is not known if this is mediated by LIN-12/Notch.
Paper: Wnt and EGF pathways act together to induce C. elegans male hook development. Hui Yu, et al. Dev Biol. ;327(2):419-432. PMC2695933, F7
Pathway figure: Comparison of VPC and HCG patterning networks in C
